S-sulfo-L-cysteine (Homo sapiens): relations recorded in Recon X
The pairs below are inferred automatically from reactions and complexes. Any citations are for those, not for the pair itself.

S-sulfo-L-cysteine is produced from L-cysteine [PMID 2621485]; hydrogensulfite [PMID 2621485].
S-sulfo-L-cysteine is used to produce L-cysteine [PMID 2621485]; hydrogensulfite [PMID 2621485].